# AT1G72110, O-acyltransferase (WSD1-like) family protein (Arabidopsis thaliana)

Lipid-related gene in the LIPID MAPS Proteome Database (LMP010691). Gene ID 843542. UniProt Q9C7H4, F4IBP0.

Synonyms: F28P5.3; F28P5_3
GO function: diacylglycerol O-acyltransferase activity (IEA)
GO process: glycerolipid biosynthetic process (IEA)
Domains: O-acyltransferase, WSD1, C-terminal; O-acyltransferase, WSD1, N-terminal